Reaction: ATP + EmbR <-> ADP + phosphorylated EmbR (SABIO-RK)

Mycobacterium tuberculosis: non-specific serine/threonine protein kinase (EC 2.7.11.1).
  - ATP + EmbR => ADP + phosphorylated EmbR; recombinant; pH 7.2, 21 °C; concentration(Mg2+) 0.005 M, concentration(EmbR) 0 to 5e-07 M, concentration(Mn2+) 0.002 M, Km(EmbR) 5.97e-07 M, Vmax 6.2e-08 M s^-1